Candidate Homo sapiens genes, from OCR of the figure and alias matching: PCLO, SCAP, F11, STAC, AR, OLAH, CHM, CDON, AN, SI, ACR, CIT

Caption: Activators and repressors of the regulatory network of genes associated with the bovine milk κ-casein content. This network contained 452 nodes and 498 edges. In the network, each node represents a gene, whereas every edge connecting two nodes represents a significant interaction (correlation value ≥ |0.80|). In the network, the best trio of transcription factors is showed: GFI1B, NR5A1 and ZNF407. Together they control 2.5% of the regulatory network. The nodes shape indicates whether the node is a transcription factor (triangles), a miRNA (hexagon), a metabolite (round rectangle), a membrane receptor (rectangle), a transporter (parallelogram), or other type of genes (ellipses). The node colour represents the biological function of the gene according to Ingenuity Pathway Analysis (IPA) annotation. The edge colour intensity indicates the level of the association: red = positive correlation - and blue = negative correlation between two nodes.
Paper: Integration of GWAS, pathway and network analyses reveals novel mechanistic insights into the synthesis of milk proteins in dairy cows. Sara Pegolo, et al. Sci Rep. 2018;8:566. PMC5766549, Figure 4
Pathway figure: Activators and repressors of the regulatory network of genes associated with the bovine milk K-casein content
